A KEGG ortholog group

## Functional classification
* KEGG Orthology (KO) > Brite Hierarchies > Protein families: signaling and cellular processes > Cilium and associated proteins
* Cilium and associated proteins > Primary cilia and associated proteins > Other primary cilia associated proteins

Name of this ortholog: transmembrane protein 80
KEGG ortholog K25394
Symbol: TMEM80

## Genes in model organisms
* Homo sapiens (human): TMEM80
* Mus musculus (house mouse): Tmem80
* Rattus norvegicus (rat): Tmem80

## References
* Li C et al. MKS5 and CEP290 Dependent Assembly Pathway of the Ciliary Transition Zone. PLoS Biol 14:e1002416 (2016) PMID:26982032
